Lead (part 3 of 6)
Mus musculus, Comparative Toxicogenomics Database, MeSH D007854

- [lead acetate results in increased abundance of Lead] which results in decreased expression of NRL mRNA (PMID 28050121)
- Lead binds to and results in decreased activity of NT5C3 protein (PMID 16672222)
- [lead acetate results in increased abundance of Lead] which results in increased methylation of OTULIN intron (PMID 33445541)
- [lead acetate results in increased abundance of Lead] which results in decreased expression of OTX2 protein (PMID 39150886)
- [lead acetate results in increased abundance of Lead] which results in increased expression of OTX2 mRNA (PMID 28050121)
- [lead acetate results in increased abundance of Lead] which results in decreased methylation of PANTR1 intron (PMID 33445541)
- [lead acetate results in increased abundance of Lead] which results in increased methylation of PCYT1B intron (PMID 33445541)
- [lead acetate results in increased abundance of Lead] which results in increased methylation of PCYT1B promoter (PMID 33445541)
- [lead acetate results in increased abundance of Lead] which results in increased methylation of PDGFB exon (PMID 33445541)
- [lead acetate results in increased abundance of Lead] which results in increased methylation of PDGFB intron (PMID 33445541)
- [lead acetate results in increased abundance of Lead] which results in decreased methylation of PDZRN3 intron (PMID 33445541)
- [[lead acetate results in increased abundance of Lead] co-treated with [sodium arsenite results in increased abundance of Arsenic]] results in decreased expression of PFKL mRNA (PMID 38157908)
- [[lead acetate results in increased abundance of Lead] co-treated with [sodium arsenite results in increased abundance of Arsenic]] results in decreased expression of PFKL protein (PMID 38157908)
- [[lead acetate results in increased abundance of Lead] co-treated with [sodium arsenite results in increased abundance of Arsenic]] results in decreased expression of PFKM mRNA (PMID 38157908)
- [[lead acetate results in increased abundance of Lead] co-treated with [sodium arsenite results in increased abundance of Arsenic]] results in decreased expression of PFKM protein (PMID 38157908)
- [lead acetate results in increased abundance of Lead] which results in decreased expression of PFKM protein (PMID 34508822)
- [Zinc Acetate results in increased abundance of Zinc] inhibits the reaction [[lead acetate results in increased abundance of Lead] which results in decreased expression of PFKM protein] (PMID 34508822)
- [lead acetate results in increased abundance of Lead] promotes the reaction [[sodium arsenite results in increased abundance of Arsenic] which results in decreased expression of PGK1 mRNA] (PMID 38157908)
- [lead acetate results in increased abundance of Lead] promotes the reaction [[sodium arsenite results in increased abundance of Arsenic] which results in decreased expression of PGK1 protein] (PMID 38157908)
- [[lead acetate results in increased abundance of Lead] co-treated with [sodium arsenite results in increased abundance of Arsenic]] results in decreased expression of PGM1 mRNA (PMID 38157908)
- [[lead acetate results in increased abundance of Lead] co-treated with [sodium arsenite results in increased abundance of Arsenic]] results in decreased expression of PGM1 protein (PMID 38157908)
- [lead acetate results in increased abundance of Lead] which results in increased methylation of PI16 5' UTR (PMID 33445541)
- [lead acetate results in increased abundance of Lead] which results in increased methylation of PI16 exon (PMID 33445541)
- [lead acetate results in increased abundance of Lead] which results in increased methylation of PI16 intron (PMID 33445541)
- [lead acetate results in increased abundance of Lead] which results in increased methylation of PI16 promoter (PMID 33445541)
- [lead acetate results in increased abundance of Lead] which results in increased methylation of PITPNC1 intron (PMID 33445541)
- [lead acetate results in increased abundance of Lead] which results in decreased expression of PORCN mRNA (PMID 37436718)
- [lead acetate results in increased abundance of Lead] which results in decreased expression of PORCN protein (PMID 37436718)
- [[lead acetate results in increased abundance of Lead] which results in decreased expression of PORCN protein] which results in decreased localization of WNT3A protein (PMID 37436718)
- [lead acetate results in increased abundance of Lead] which results in increased methylation of PRKCE intron (PMID 33445541)
- [lead acetate results in increased abundance of Lead] which results in decreased methylation of PRPF19 intron (PMID 33445541)
- [lead acetate results in increased abundance of Lead] which results in decreased methylation of PTP4A3 intron (PMID 33445541)
- [Arsenic co-treated with Cadmium co-treated with Lead] results in decreased expression of RAD51C mRNA (PMID 31769258)
- [Arsenic co-treated with Cadmium co-treated with Lead] results in decreased expression of RAD51C protein (PMID 31769258)
- [lead acetate results in increased abundance of Lead] which affects the methylation of RBFOX1 intron (PMID 33445541)
- [Copper co-treated with Lead co-treated with Cadmium co-treated with Zinc co-treated with Mercury co-treated with Chromium co-treated with Manganese co-treated with Nickel] results in increased expression of RELA protein (PMID 28035397)
- fisetin inhibits the reaction [Lead affects the localization of RELA protein] (PMID 31539617)
- [lead acetate results in increased abundance of Lead] which results in increased phosphorylation of RELA protein (PMID 38180308)
- [[Microplastics results in increased abundance of [Polyvinyl Chloride co-treated with Polyethylene]] co-treated with [lead acetate results in increased abundance of Lead]] results in increased phosphorylation of RELA protein (PMID 38180308)
- [Microplastics results in increased abundance of [Polyvinyl Chloride co-treated with Polyethylene]] promotes the reaction [[lead acetate results in increased abundance of Lead] which results in increased phosphorylation of RELA protein] (PMID 38180308)
- [lead acetate results in increased abundance of Lead] which results in decreased expression of RHO mRNA (PMID 28050121)
- [lead acetate results in increased abundance of Lead] which results in decreased expression of RHO protein (PMID 28050121)
- icaritin inhibits the reaction [[lead nitrate results in increased abundance of Lead] which results in decreased expression of RUNX2 mRNA] (PMID 30731080)
- icaritin inhibits the reaction [[lead nitrate results in increased abundance of Lead] which results in decreased expression of RUNX2 protein] (PMID 30731080)
- [lead nitrate results in increased abundance of Lead] which results in decreased expression of RUNX2 mRNA (PMID 30731080)
- [lead nitrate results in increased abundance of Lead] which results in decreased expression of RUNX2 protein (PMID 30731080)
- Dietary Fats promotes the reaction [Lead results in decreased expression of S100A10 mRNA] (PMID 34742682)
- Lead promotes the reaction [Dietary Fats results in decreased expression of S100A10 mRNA] (PMID 34742682)
- [lead acetate results in increased abundance of Lead] which results in increased expression of SEPTIN12 mRNA (PMID 32142724)
- [lead acetate results in increased abundance of Lead] which results in increased expression of SEPTIN12 protein (PMID 32142724)
- [[lead chloride results in increased abundance of Lead] which co-treated with methylmercuric chloride] results in decreased expression of SEPTIN5 protein (PMID 32179164)
- Dietary Fats promotes the reaction [Lead results in increased expression of SERPING1 mRNA] (PMID 34742682)
- Lead promotes the reaction [Dietary Fats results in increased expression of SERPING1 mRNA] (PMID 34742682)
- fisetin inhibits the reaction [Lead results in decreased expression of SIRT1 protein] (PMID 31539617)
- [lead acetate results in increased abundance of Lead] which results in increased expression of SLC16A3 protein (PMID 34508822)
- [Zinc Acetate results in increased abundance of Zinc] inhibits the reaction [[lead acetate results in increased abundance of Lead] which results in increased expression of SLC16A3 protein] (PMID 34508822)
- [[lead acetate results in increased abundance of Lead] co-treated with [sodium arsenite results in increased abundance of Arsenic]] results in decreased expression of SLC2A1 mRNA (PMID 38157908)
- [lead acetate results in increased abundance of Lead] which results in decreased expression of SLC2A1 protein (PMID 34508822)
- [Zinc Acetate results in increased abundance of Zinc] inhibits the reaction [[lead acetate results in increased abundance of Lead] which results in decreased expression of SLC2A1 protein] (PMID 34508822)
- [lead acetate results in increased abundance of Lead] which results in decreased expression of SLC2A3 protein (PMID 34508822)
- [[lead acetate results in increased abundance of Lead] co-treated with [cupric chloride results in increased abundance of Copper]] results in increased expression of SLC31A1 protein (PMID 40010429)
- [lead acetate results in increased abundance of Lead] which results in increased expression of SLC31A1 protein (PMID 40010429)
- fisetin inhibits the reaction [Lead results in decreased expression of SNAP25 protein] (PMID 31539617)
- [[lead chloride results in increased abundance of Lead] co-treated with [sodium arsenite results in increased abundance of Arsenic]] results in increased expression of SNRNP70 protein (PMID 32179164)
- [[lead chloride results in increased abundance of Lead] which co-treated with methylmercuric chloride] results in increased expression of SNRNP70 protein (PMID 32179164)
- Acetylcysteine inhibits the reaction [[cupric chloride results in increased abundance of Copper] inhibits the reaction [[lead acetate results in increased abundance of Lead] which results in increased activity of SOD1 protein]] (PMID 40010429)
- Acetylcysteine inhibits the reaction [[lead acetate results in increased abundance of Lead] inhibits the reaction [[cupric chloride results in increased abundance of Copper] which results in increased activity of SOD1 protein]] (PMID 40010429)
- [cupric chloride results in increased abundance of Copper] inhibits the reaction [[lead acetate results in increased abundance of Lead] which results in increased activity of SOD1 protein] (PMID 40010429)
- [lead acetate results in increased abundance of Lead] inhibits the reaction [[cupric chloride results in increased abundance of Copper] which results in increased activity of SOD1 protein] (PMID 40010429)
- [lead acetate results in increased abundance of Lead] which results in decreased activity of SOD1 protein (PMID 34508822)
- [lead acetate results in increased abundance of Lead] which results in increased activity of SOD1 protein (PMID 40010429)
- mitoquinone inhibits the reaction [[cupric chloride results in increased abundance of Copper] inhibits the reaction [[lead acetate results in increased abundance of Lead] which results in increased activity of SOD1 protein]] (PMID 40010429)
- mitoquinone inhibits the reaction [[lead acetate results in increased abundance of Lead] inhibits the reaction [[cupric chloride results in increased abundance of Copper] which results in increased activity of SOD1 protein]] (PMID 40010429)
- tetrathiomolybdate inhibits the reaction [[cupric chloride results in increased abundance of Copper] inhibits the reaction [[lead acetate results in increased abundance of Lead] which results in increased activity of SOD1 protein]] (PMID 40010429)
- tetrathiomolybdate inhibits the reaction [[lead acetate results in increased abundance of Lead] inhibits the reaction [[cupric chloride results in increased abundance of Copper] which results in increased activity of SOD1 protein]] (PMID 40010429)
- [Zinc Acetate results in increased abundance of Zinc] inhibits the reaction [[lead acetate results in increased abundance of Lead] which results in decreased activity of SOD1 protein] (PMID 34508822)
- Acetylcysteine inhibits the reaction [[cupric chloride results in increased abundance of Copper] inhibits the reaction [[lead acetate results in increased abundance of Lead] which results in increased activity of SOD2 protein]] (PMID 40010429)
- Acetylcysteine inhibits the reaction [[lead acetate results in increased abundance of Lead] inhibits the reaction [[cupric chloride results in increased abundance of Copper] which results in increased activity of SOD2 protein]] (PMID 40010429)
- [cupric chloride results in increased abundance of Copper] inhibits the reaction [[lead acetate results in increased abundance of Lead] which results in increased activity of SOD2 protein] (PMID 40010429)
- [lead acetate results in increased abundance of Lead] inhibits the reaction [[cupric chloride results in increased abundance of Copper] which results in increased activity of SOD2 protein] (PMID 40010429)
- [lead acetate results in increased abundance of Lead] which results in increased activity of SOD2 protein (PMID 40010429)
- mitoquinone inhibits the reaction [[cupric chloride results in increased abundance of Copper] inhibits the reaction [[lead acetate results in increased abundance of Lead] which results in increased activity of SOD2 protein]] (PMID 40010429)
- mitoquinone inhibits the reaction [[lead acetate results in increased abundance of Lead] inhibits the reaction [[cupric chloride results in increased abundance of Copper] which results in increased activity of SOD2 protein]] (PMID 40010429)
- tetrathiomolybdate inhibits the reaction [[cupric chloride results in increased abundance of Copper] inhibits the reaction [[lead acetate results in increased abundance of Lead] which results in increased activity of SOD2 protein]] (PMID 40010429)
- tetrathiomolybdate inhibits the reaction [[lead acetate results in increased abundance of Lead] inhibits the reaction [[cupric chloride results in increased abundance of Copper] which results in increased activity of SOD2 protein]] (PMID 40010429)
- [lead acetate results in increased abundance of Lead] which results in increased methylation of SORCS2 intron (PMID 33445541)
- Lead inhibits the reaction [TARDBP protein affects the splicing of SORT1 mRNA] (PMID 30371865)
- [[lead chloride results in increased abundance of Lead] co-treated with [sodium arsenite results in increased abundance of Arsenic]] results in increased expression of SP1 protein (PMID 32179164)
- [[lead chloride results in increased abundance of Lead] which co-treated with methylmercuric chloride] results in increased expression of SP1 protein (PMID 32179164)
- [lead acetate results in increased abundance of Lead] which results in decreased methylation of SPAG16 intron (PMID 33445541)
- [lead acetate results in increased abundance of Lead] which results in decreased expression of SPATA6 mRNA (PMID 32142724)
- [lead acetate results in increased abundance of Lead] which results in decreased expression of SPATA6 protein (PMID 32142724)
- [lead acetate results in increased abundance of Lead] which results in decreased expression of SPATC1L mRNA (PMID 32142724)
- [lead acetate results in increased abundance of Lead] which results in decreased expression of SPATC1L protein (PMID 32142724)
- [lead acetate results in increased abundance of Lead] which results in decreased expression of STAR mRNA (PMID 36484981)
- Taurine inhibits the reaction [[lead acetate results in increased abundance of Lead] which results in decreased expression of STAR mRNA] (PMID 36484981)
- baricitinib inhibits the reaction [[lead acetate results in increased abundance of Lead] which results in decreased phosphorylation of STAT1 protein] (PMID 32428222)
- [lead acetate results in increased abundance of Lead] which results in decreased phosphorylation of STAT1 protein (PMID 32428222)
- [lead acetate results in increased abundance of Lead] which results in increased methylation of STAT5B intron (PMID 33445541)
- Dietary Fats promotes the reaction [Lead results in increased expression of STEAP4 mRNA] (PMID 34742682)
- Lead promotes the reaction [Dietary Fats results in increased expression of STEAP4 mRNA] (PMID 34742682)
- [lead acetate results in increased abundance of Lead] which results in increased methylation of SUN5 promoter (PMID 33445541)
- [lead acetate results in increased abundance of Lead] which results in decreased expression of SYP mRNA (PMID 26660114)
- [lead acetate results in increased abundance of Lead] which results in decreased expression of SYP protein (PMID 26660114)
- [lead acetate results in increased abundance of Lead] which results in increased methylation of TBC1D14 exon (PMID 33445541)
- [lead acetate results in increased abundance of Lead] which results in increased methylation of TBC1D14 intron (PMID 33445541)
- [lead acetate results in increased abundance of Lead] which results in increased methylation of TBC1D14 promoter (PMID 33445541)
- [lead acetate results in increased abundance of Lead] which results in decreased methylation of TBX3OS2 intron (PMID 33445541)
- Dietary Fats promotes the reaction [Lead results in decreased expression of TGFB1 protein] (PMID 34742682)
- Lead promotes the reaction [Dietary Fats results in decreased expression of TGFB1 protein] (PMID 34742682)
- [lead acetate results in increased abundance of Lead] which results in decreased expression of TJP1 protein (PMID 31730887)
- fisetin inhibits the reaction [Lead results in increased expression of TLR4 protein] (PMID 31539617)
- 1,2-bis(2-aminophenoxy)ethane-N,N,N',N'-tetraacetic acid inhibits the reaction [[lead acetate results in increased abundance of Lead] which results in increased expression of and results in increased secretion of TNF protein] (PMID 36308466)
- decabromobiphenyl ether promotes the reaction [[lead chloride results in increased abundance of Lead] which results in increased expression of TNF protein] (PMID 30836164)
- fisetin inhibits the reaction [Lead results in increased expression of TNF protein] (PMID 31539617)
- [lead acetate results in increased abundance of Lead] which results in increased expression of and results in increased secretion of TNF protein (PMID 36308466)
- [lead acetate results in increased abundance of Lead] which results in increased expression of TNF mRNA (PMID 37397918)
- [lead acetate results in increased abundance of Lead] which results in increased expression of TNF protein (PMID 38180308)
- [lead chloride results in increased abundance of Lead] promotes the reaction [decabromobiphenyl ether results in increased expression of TNF protein] (PMID 30836164)
- [lead chloride results in increased abundance of Lead] which results in increased expression of TNF protein (PMID 30836164)
- Lead results in increased expression of and results in increased secretion of TNF protein (PMID 28973681)
- [[Microplastics results in increased abundance of [Polyvinyl Chloride co-treated with Polyethylene]] co-treated with [lead acetate results in increased abundance of Lead]] results in increased expression of TNF protein (PMID 38180308)
- MitoTEMPO inhibits the reaction [[lead acetate results in increased abundance of Lead] which results in increased expression of and results in increased secretion of TNF protein] (PMID 36308466)
- N-(1,2,3,5,6,7-hexahydro-S-indacen-4-ylcarbamoyl)-4-(2-hydroxy-2-propanyl)-2-furansulfonamide inhibits the reaction [[lead acetate results in increased abundance of Lead] which results in increased expression of and results in increased secretion of TNF protein] (PMID 36308466)
- [lead acetate results in increased abundance of Lead] which results in decreased expression of TNP2 mRNA (PMID 32142724)
- [lead acetate results in increased abundance of Lead] which results in decreased expression of TNP2 protein (PMID 32142724)
- [lead acetate results in increased abundance of Lead] which results in increased methylation of TNRC6A exon (PMID 33445541)
- [lead acetate results in increased abundance of Lead] which results in increased methylation of TNRC6A intron (PMID 33445541)
- [lead nitrate results in increased abundance of Lead] inhibits the reaction [Hydrocortisone results in increased expression of TSC22D3 mRNA] (PMID 29957541)
- [lead acetate results in increased abundance of Lead] which results in decreased methylation of TULP2 exon (PMID 33445541)
- [[lead chloride results in increased abundance of Lead] co-treated with [sodium arsenite results in increased abundance of Arsenic]] results in increased expression of UBA1 protein (PMID 32179164)
- [[lead chloride results in increased abundance of Lead] which co-treated with methylmercuric chloride] results in increased expression of UBA1 protein (PMID 32179164)
- [[lead chloride results in increased abundance of Lead] co-treated with [sodium arsenite results in increased abundance of Arsenic]] results in increased expression of UCHL3 protein (PMID 32179164)
- [[lead chloride results in increased abundance of Lead] which co-treated with methylmercuric chloride] results in increased expression of UCHL3 protein (PMID 32179164)
- [lead acetate results in increased abundance of Lead] which results in increased methylation of UNC5CL 3' UTR (PMID 33445541)
- [lead acetate results in increased abundance of Lead] which results in increased methylation of UNC5CL exon (PMID 33445541)
- [lead acetate results in increased abundance of Lead] which results in increased methylation of UNC5CL intron (PMID 33445541)
- [lead acetate results in increased abundance of Lead] which results in decreased expression of VAMP2 mRNA (PMID 35367965)
- [lead acetate results in increased abundance of Lead] which results in decreased expression of VAMP2 protein (PMID 35367965)
- [lead acetate results in increased abundance of Lead] which affects the expression of VSX2 protein (PMID 28050121)
- [lead acetate results in increased abundance of Lead] which results in increased expression of VSX2 mRNA (PMID 28050121)
- [lead acetate results in increased abundance of Lead] inhibits the reaction [[sodium arsenite results in increased abundance of Arsenic] which results in increased expression of WNT11 mRNA] (PMID 38157908)
- [lead acetate results in increased abundance of Lead] inhibits the reaction [[sodium arsenite results in increased abundance of Arsenic] which results in increased expression of WNT11 protein] (PMID 38157908)
- icaritin inhibits the reaction [[lead nitrate results in increased abundance of Lead] which results in decreased expression of WNT3A mRNA] (PMID 30731080)
- icaritin inhibits the reaction [[lead nitrate results in increased abundance of Lead] which results in decreased expression of WNT3A protein] (PMID 30731080)
- [lead acetate results in increased abundance of Lead] which results in decreased localization of WNT3A protein (PMID 37436718)
- [lead acetate results in increased abundance of Lead] which results in increased expression of WNT3A mRNA (PMID 37436718)
- [lead acetate results in increased abundance of Lead] which results in increased expression of WNT3A protein (PMID 37436718)
- [lead nitrate results in increased abundance of Lead] which results in decreased expression of WNT3A mRNA (PMID 30731080)
- [lead nitrate results in increased abundance of Lead] which results in decreased expression of WNT3A protein (PMID 30731080)
- [lead acetate results in increased abundance of Lead] inhibits the reaction [[sodium arsenite results in increased abundance of Arsenic] which results in increased expression of WNT8A mRNA] (PMID 38157908)
- [lead acetate results in increased abundance of Lead] which results in decreased expression of XIAP mRNA (PMID 32344020)
- [lead acetate results in increased abundance of Lead] which results in decreased expression of XIAP protein (PMID 32344020)
- [lead acetate results in increased abundance of Lead] which results in decreased methylation of ZDHHC14 intron (PMID 33445541)

Effects on cell and tissue processes:
- [lead acetate results in increased abundance of Lead] which results in decreased 6-phosphofructokinase activity, in Testis (PMID 34508822)
- [lead acetate results in increased abundance of Lead] which results in increased apoptotic chromosome condensation, in Hepatocytes (PMID 38180308)
- [[Microplastics results in increased abundance of [Polyvinyl Chloride co-treated with Polyethylene]] co-treated with [lead acetate results in increased abundance of Lead]] results in increased apoptotic chromosome condensation, in Hepatocytes (PMID 38180308)
- Acetylcysteine inhibits the reaction [[cupric chloride results in increased abundance of Copper] promotes the reaction [[lead acetate results in increased abundance of Lead] which results in increased apoptotic process]], in Neurons, Cell Line, Transformed (PMID 40010429)
- [Copper co-treated with Lead co-treated with Cadmium co-treated with Zinc co-treated with Mercury co-treated with Chromium co-treated with Manganese co-treated with Nickel] results in increased apoptotic process, in Epidermis, Cell Line (PMID 28035397)
- [cupric chloride results in increased abundance of Copper] promotes the reaction [[lead acetate results in increased abundance of Lead] which results in increased apoptotic process], in Neurons, Cell Line, Transformed (PMID 40010429)
- [lead acetate results in increased abundance of Lead] which results in increased apoptotic process, in Neurons, Cell Line, Transformed (PMID 40010429)
- [[lead chloride results in increased abundance of Lead] co-treated with [sodium arsenite results in increased abundance of Arsenic]] results in increased apoptotic process, in Hippocampus, Neurons, Cell Line (PMID 32179164)
